Organism: Homo sapiens
Cofactors: Calcium
EC: 6.3.2.17

Reactions catalysed
Tetrahydrofolic acid + L-Glutamic acid + Adenosine triphosphate => Tetrahydrofolyl-[Glu](2) + Adenosine diphosphate + Phosphate
Tetrahydrofolyl-[Glu](2) + Adenosine triphosphate + L-Glutamic acid => Tetrahydrofolyl-[Glu](n) + Adenosine diphosphate + Phosphate
Methotrexate + L-Glutamic acid + Adenosine triphosphate => Methotrexate polyglutamate + Phosphate + Adenosine diphosphate

Function
Catalyzes conversion of folates to polyglutamate derivatives allowing concentration of folate compounds in the cell and the intracellular retention of these cofactors, which are important substrates for most of the folate-dependent enzymes that are involved in one-carbon transfer reactions involved in purine, pyrimidine and amino acid synthesis. Unsubstitued reduced folates are the preferred substrates. Metabolizes methotrexate (MTX) to polyglutamates.

Enzyme or complex: Folylpolyglutamate synthase (Folylpolyglutamate synthase, mitochondrial, FPGS, UniProt Q05932)